LRRFIP1: innate immunity interactions
Curated in InnateDB. Organism: Homo sapiens.

EZH2 physically associates with LRRFIP1 (physical association). anti bait coimmunoprecipitation, lymphocyte, chronic myeloid leukemia cell line, PMID 24567534
LRRFIP1 physically associates with EZH2 (physical association). coimmunoprecipitation, lymphocyte, chronic myeloid leukemia cell line, PMID 24567534
LRRFIP1 physically associates with LRRFIP1 (physical association). coimmunoprecipitation, lymphocyte, chronic myeloid leukemia cell line, PMID 24567534
LRRFIP1 physically associates with TNF gene (physical association; TNF DNA). chromatin immunoprecipitation assay, lymphocyte, chronic myeloid leukemia cell line, PMID 24567534
LRRFIP1 physically associates with the TNF promoter (physical association; TNF DNA). chromatin immunoprecipitation assay, lymphocyte, chronic myeloid leukemia cell line, PMID 24567534
SUZ12 physically associates with LRRFIP1 (physical association). anti bait coimmunoprecipitation, lymphocyte, chronic myeloid leukemia cell line, PMID 24567534